VLDLR: pathway-derived functional interactions
Reactome functional interaction network. Organism: Homo sapiens.

- VLDLR acts on [activation, same complex, same reaction, shared input] DAB1.
- VLDLR acts on [activation, same complex, shared input] PAFAH1B1.
- VLDLR acts on [activation] AKT1, CRKL, ITGA3, ITGB1, MAP1B, NCK2, PLAU, PLAUR, RAPGEF1, SERPINE1.
- VLDLR is acted on by [activation] NR1H2, NR1H3.
- VLDLR is acted on by [catalysis, same complex, shared input] FYN.
- VLDLR is acted on by [catalysis] MYLIP.
- VLDLR is functionally linked, without direction, to [same complex, same reaction, shared input] RELN.
- VLDLR is functionally linked, without direction, to [same complex, shared input] AP2A1, AP2A2, AP2B1, AP2M1, AP2S1, APOB, APOC1, APOC4, CLTA, CLTC, PAFAH1B2, PAFAH1B3, PCSK9, PIK3CA, PIK3R1, SH3KBP1.
- VLDLR is functionally linked, without direction, to [shared input] RPS27A, UBA52, UBB, UBC.
- VLDLR is inhibited by (-) [inhibition, same reaction, shared input] LRP8.
- VLDLR is inhibited by (-) [inhibition] LRPAP1.